TUT7: pathway-derived functional interactions
Reactome functional interaction network. Organism: Homo sapiens.

- TUT7 acts on [catalysis] EIF4A1, EIF4A2, EIF4A3, EIF4B, EIF4E, EIF4G1, PABPC1, PAIP1.